Organism: Homo sapiens
Source: HumanCellMap, localization

Members (50):
AGO2, ALMS1, BAHCC1, BRCA2, CARD10, CCDC15, CEP164, CEP192, CEP295, CEP85, CNTROB, CYLD, EIF4ENIF1, ETAA1, EXPH5, FAM83H, FBF1, GIGYF1, GLI3, GSK3B, IQCC, KIAA1671, KPNB1, LATS1, MIB2, NCKAP5L, NCOR2, OBI1, PALB2, PAN3, PLEC, PLEKHG1, PROSER1, PROSER3, RANBP2, RUSC2, SAMD4B, SHKBP1, SIPA1L1, SIPA1L2, SMG7, SPATA2, STIL, TNRC6A, TNRC6B, TNRC6C, TP53, UNK, WDCP, ZCCHC2

Category: P-body enriched